SERPINA6, serpin peptidase inhibitor, clade A (alpha-1 antiproteinase, antitrypsin), member 6 (Macaca mulatta)

Lipid-related gene in the LIPID MAPS Proteome Database (LMP014814). Gene ID 701121. UniProt F7F6V9.

Map Location: chromosome:7
Similarity: Belongs to the serpin family.
GO function: steroid binding (IEA)
GO process: glucocorticoid metabolic process (IEA)
GO component: extracellular space (IEA); extracellular vesicular exosome (IEA)
Domains: Serpin domain; Serpin family; Serpin, conserved site